Type: protein
Organism: Homo sapiens

Targets:
1. [this protein] up-regulates the activity of HRAS by palmitoylation. PMID 16000296
2. [this protein] up-regulates the activity of NRAS by palmitoylation. PMID 16000296

Regulator: ZDHHC9
Identifier: Q9Y397
Protein name: Palmitoyltransferase ZDHHC9